RHEA:44468: a 3-acyl-sn-glycerol + a 1,2-diacyl-sn-glycero-3-phosphocholine = a monoacyl-sn-glycero-3-phosphocholine + a 1,3-diacyl-sn-glycerol

Participants:
- a 3-acyl-sn-glycerol [3-acyl-sn-glycerol]: CHEBI:64760; formula C4H7O4R, charge 0; SMILES *C(=O)OC[C@H](O)CO
- a 1,2-diacyl-sn-glycero-3-phosphocholine [1,2-diacyl-sn-glycero-3-phosphocholine]: CHEBI:57643; formula C10H18NO8PR2, charge 0; SMILES [1*]C(=O)OC[C@H](COP(=O)([O-])OCC[N+](C)(C)C)OC([2*])=O
- a monoacyl-sn-glycero-3-phosphocholine [acyl-sn-glycero-3-phosphocholine]: CHEBI:84465; formula C9H19NO7PR, charge 0; SMILES *OC[C@H](COP(=O)([O-])OCC[N+](C)(C)C)O*
- a 1,3-diacyl-sn-glycerol [1,3-diacyl-sn-glycerol]: CHEBI:77272; formula C5H6O5R2, charge 0; SMILES [1*]C(=O)OC[C@@H](O)COC([2*])=O
Reaction SMILES (left to right): *C(=O)OC[C@H](O)CO.[1*]C(=O)OC[C@]([H])(COP(=O)([O-])OCC[N+](C)(C)C)OC([2*])=O>>*OC[C@H](COP(=O)([O-])OCC[N+](C)(C)C)O*.[1*]C(=O)OC[C@@H](O)COC([2*])=O
Status: approved, chemically balanced.
General form of 3 reaction(s):
- 3-hexadecanoyl-sn-glycerol + 1,2-di-(9Z-octadecenoyl)-sn-glycero-3-phosphocholine = 1-(9Z)-octadecenoyl-3-hexadecanoyl-sn-glycerol + (9Z-octadecenoyl)-sn-glycero-3-phosphocholine (RHEA:38731)
- a 3-acyl-sn-glycerol + a 1,2-diacyl-sn-glycero-3-phosphocholine = a 1,3-diacyl-sn-glycerol + a 1-acyl-sn-glycero-3-phosphocholine (RHEA:39659)
- a 3-acyl-sn-glycerol + a 1,2-diacyl-sn-glycero-3-phosphocholine = a 1,3-diacyl-sn-glycerol + a 2-acyl-sn-glycero-3-phosphocholine (RHEA:78035)

Literature: PMID:17626977
